Insulin–EGF signal integration
Systems-level interactions between insulin–EGF networks amplify mitogenic signaling. Nikolay Borisov, et al. Mol Syst Biol. 2009;5:256-256. PMC2683723, F6

Mechanisms of insulin–EGF signal integration. (A) Weak ERK activation in response to insulin. IR is a strong activator of PI3K signaling, and insulin stimulation induces pronounced adaptor recruitment to the membrane (GAB1 → PIP3-GAB1; IRS → PIP3-IRS). The membrane-associated IRS proteins (but not GAB1) are the preferred substrates of the IR kinase (PIP3-IRS → PIP3-pIRS). However, phosphorylated IRS proteins do not effectively recruit Ras activators, such as Grb2–SOS, implying that insulin is a weak activator of ERK signaling. (B) ERK activation in response to physiological EGF doses. Active EGFR phosphorylates the membrane-associated GAB1 (PIP3-GAB1 → PIP3-pGAB1), which in turn efficiently recruits Grb2–SOS and SHP2, and thereby activates Ras-MAPK signaling (for simplicity, the Shc-dependent pathway of EGFR-induced MAPK activation is not shown). However, ERK phosphorylation induced by low doses of EGF may remain suboptimal, as the GAB1 recruitment to the membrane is submaximal and highly transient (GAB1 → PIP3-GAB1). GAB1 phosphorylation and Raf activation are enhanced by EGFR-induced Src kinase activity. (C) ERK activation can increase upon insulin and EGF co-stimulation. Synergistic ERK activation predominantly arises from coincidence detection of insulin and EGF stimuli at the level of GAB1; the GAB1 adaptor is massively recruited to the membrane by IR signaling (GAB1 → PIP3-GAB1) and subsequently phosphorylated by EGFR and active Src (PIP3-GAB1 → PIP3-pGAB1). The relative activities of the processes are illustrated by the boldness of the arrows.

Possible Homo sapiens genes, matched automatically to the figure's text: EGFR, SRC, GAB1, PIR
